CTP biosynthesis via de novo pathway in Acidobacterium capsulatum (strain ATCC 51196 / DSM 11244 / BCRC 80197 / JCM 7670 / NBRC 15755 / NCIMB 13165 / 161)

Class: Pyrimidine metabolism

Sub-pathway: CTP from UDP
Step 2 of 2: CTP synthase, gene pyrG (ACP_2453), UniProt C1F1E7, EC 6.3.4.2
  UTP + L-glutamine + ATP + H2O = CTP + L-glutamate + ADP + phosphate + 2 H(+) [RHEA:26426]
  L-glutamine + H2O = L-glutamate + NH4(+) [RHEA:15889]
  UTP + NH4(+) + ATP = CTP + ADP + phosphate + 2 H(+) [RHEA:16597]
  Regulation: Allosterically activated by GTP, when glutamine is the substrate; GTP has no effect on the reaction when ammonia is the substrate. The allosteric effector GTP functions by stabilizing the protein conformation that binds the tetrahedral intermediate(s) formed during glutamine hydrolysis. Inhibited by the product CTP, via allosteric rather than competitive inhibition.
  Function: Catalyzes the ATP-dependent amination of UTP to CTP with either L-glutamine or ammonia as the source of nitrogen. Regulates intracellular CTP levels through interactions with the four ribonucleotide triphosphates.
  Evidence for the pathway: by sequence model
